Organism: Mus musculus
Source: CORUM
Purification: pull down
Reference: PMID 11358867

Subunits (2):
- Tead4 (TEA domain family member 4): Transcriptional enhancer factor TEF-3
- Yap1 (yes-associated protein 1): Transcriptional coactivator YAP1

Complex: TEAD4-YAP DNA-protein complex
The authors demonstrated that TEAD-1, -2, -3, and -4 each bound YAP with essentially the same efficiency.
Functions: positive regulation of transcription, DNA-templated; DNA binding; nucleus
